Pathway figure: The BDNF signaling network
Paper: A network map of BDNF/TRKB and BDNF/p75NTR signaling system. Varot K. Sandhya, et al. J Cell Commun Signal. 2013 Dec;7(4):301-307. PMC3889250, F1
Text mining of the figure suggests these Homo sapiens genes: NGF, NTRK3, ADAM17, PTPRE, GRIA1, SHC4, SRC, SHC3, JAK2, NSF, NCF2, SIRPA, APC, NFKBIA, JUN, EEF2, MTOR, RELA, NFATC4, ALPL

Caption: Schematic representation of the BDNF signaling network. The BDNF signaling pathway map contains 129 molecules for which the PPIs, PTMs, translocation and activation/inhibition reactions are experimentally proven in BDNF signaling. The major signaling modules activated by BDNF include PI3K/AKT, RAS/ERK, PLC/PKC, AMPK/ACC and JAK/STAT pathways. These signaling events in neurons lead to various context-specific processes such as growth, cell proliferation, differentiation, maintenance of synaptic plasticity, microtubule assembly, fat metabolism, protection, survival, calcification, production of nitric oxide and apoptosis. This pathway map is made publicly available at (http://www.wikipathways.org/index.php/Pathway:WP2380). A high confidence version of this map is available at http://www.netpath.org/netslim/BDNF_pathway.html
